Snx6: innate immunity interactions
Curated in InnateDB. Organism: Mus musculus.

- Eed physically associates with Snx6 (physical association). coimmunoprecipitation, stem cell, embryo, PMID 24457600